One subsystem of iSBO_1134, a genome-scale metabolic model of Shigella boydii Sb227: 3 reactions and 5 genes.

- Penicillin G [extracellular space] <-> Penicillin G [periplasm]. Penicillin transport via outer membrane porin, encoded by phoE [SBO_0247] or ompF [SBO_2220] or SBO_1689 or ompC [SBO_2092].
- H2O + Penicillin G <-> 6 Aminopenicillanic acid + Phenylacetic acid in the periplasm. Penicillin Amidase (EC 3.5.1.11), encoded by SBO_4393.
- 6 Aminopenicillanic acid [extracellular space] <-> 6 Aminopenicillanic acid [periplasm]. 6 aminopenicillanic acid transport via outer membrane porin, encoded by phoE [SBO_0247] or ompF [SBO_2220] or SBO_1689 or ompC [SBO_2092].

Genes: phoE, ompF, SBO_1689, ompC, SBO_4393

Subsystem: penicillin breakdown